Regulated operon: hbs
Organism: Bacillus subtilis 168
Source: DBTBS 4.1

Genes; Synonyms; Direction; Genome position; function, COG ID and conserved groups, where given
hbs; dbpA; -; 2385543..2385821; COG0776L; hbs-BAC
Operon evidence: Northern blotting (0.38 kb and 0.54 kb transcripts)
Reference: Micka B, et al. (1991), Micka B & Marahiel MA (1992)
Comments:
Binding factor
Regulation; Location; Absolute position; Binding seq.(cis-element); Experimental evidence
LexA; Negative; ND; 2386083..2386106; AAAAAGGAATATTCGTTCGGTAAA
Au N, et al. (2005): GS
Hbs; Negative; ND; ND; ND
Fernandez S & Alonso JC (1999): PE OV GS
SigA; Promoter; -40:+18; 2385985..2386042; AATGCTTGATATGGCTTTTTATATGTGTTACTCTACATACAGAAATTCTTCACTTTGT
Micka B, et al. (1991): PE NB Micka B & Marahiel MA (1992): PE NB Fernandez S & Alonso JC (1999): RG PE
SigA; Promoter; -42:+11; 2386024..2386076; TAAATCCTTGACGAGCAAGGGATTGACGCTTTAAAATGCTTGATATGGCTTTT
Fernandez S & Alonso JC (1999): RG PE
SigH; Promoter; -50:+7; 2385836..2385892; GAATCAGACTGAACTGTGAAGAAATGATAATAAACGAACTGAATGTATCCTTTTGGG
Micka B, et al. (1991): PE Micka B & Marahiel MA (1992): PE NB Fernandez S & Alonso JC (1999): RG
Terminator sequence; Absolute position; Position from stop codon; Free energy [kcal/mol]
Downstream of
GAAAAGCCCCTTTCTAAGGGGCTTTTCATATTTCAAG >>>>>>> <<<<<<<
hbs
